Pathway: 1,6-anhydro-N-acetylmuramate degradation
Organism: Acidithiobacillus ferrooxidans (strain ATCC 23270 / DSM 14882 / CIP 104768 / NCIMB 8455) (Ferrobacillus ferrooxidans (strain ATCC 23270))

Class: Amino-sugar metabolism

Member: Anhydro-N-acetylmuramic acid kinase, gene anmK (AFE_0181), UniProt B7J3S7, EC 2.7.1.170
  1,6-anhydro-N-acetyl-beta-muramate + ATP + H2O = N-acetyl-D-muramate 6-phosphate + ADP + H(+) [RHEA:24952]
  Function: Catalyzes the specific phosphorylation of 1,6-anhydro-N-acetylmuramic acid (anhMurNAc) with the simultaneous cleavage of the 1,6-anhydro ring, generating MurNAc-6-P. Is required for the utilization of anhMurNAc either imported from the medium or derived from its own cell wall murein, and thus plays a role in cell wall recycling.
  Evidence for the pathway: by sequence model
